Siae: innate immunity interactions
Curated in InnateDB. Organism: Mus musculus.

- Complex of 3 interactors (physical association; Siae dna). chromatin immunoprecipitation assay, hepatoma cell line, PMID 14521963